Reduced L-Arginine and L-Arginine-ADMA-Ratio, and Increased SDMA after Norseman Xtreme Triathlon
Reduced L-Arginine and L-Arginine-ADMA-Ratio, and Increased SDMA after Norseman Xtreme Triathlon. Christoffer Nyborg, et al. Sports (Basel). 2021 Sep;9(9):120. PMC8472968, F2

The figure shows the function of endothelial NO-synthase (eNOS) in endothelial cells. Blue pathways: eNOS is regulated transcriptionally and activated post-transcriptionally by serval intra-cellular pathways activated through mechanoreceptors that are sensitive to altered share forces from the luminal blood flow. These mechanoreceptors include integrins, vascular endothelial growth factor receptor-2, ion channels, G-protein-coupled receptors, and adhesion molecules such as platelet endothelial cell adhesion molecule-1. eNOS activity can also be modulated through cytokine, acetylcholine, and bradykinin receptors (not shown). Green pathway: Activated eNOS produces NO from L-arginine, with L-citrulline as a by-product. NO then diffuses to nearby cells and activates guanylate cyclase (GC) in the periarterial smooth muscle cells, which synthesize cyclic guanosine monophosphate (cGMP) from guanosine triphosphate (GTP). cGMP causes smooth muscle relaxation through several mechanisms. Red pathway: The activity of eNOS is inhibited by asymmetric dimethylarginine (ADMA) through competitive inhibition on the binding site for L-arginine on eNOS. SDMA has no direct effect on eNOS but indirectly reduces NO synthesis and L-arginine transport (not shown). L-arginine is an amino acid involved in protein synthesis and glycolysis (not shown), in addition to serving as a NO-precursor. Protein-bound L-arginine is methylated (Me) by protein arginine methyltransferases (PRMTs), and ADMA and SDMA are produced by proteolysis. Grey pathways: About 80% of intracellular ADMA is hydrolyzed by dimethylarginine dimethylaminohydrolase (DDAH) to L-citrulline and dimethylamine (DMA), while about 20% is transported to the blood and excreted in the kidneys. Most of SDMA is transported out of the cells and excreted in the kidneys. L-arginine, ADMA, and SDMA are transported bi-directionally through the y+ and y + L transporter systems. Created with BioRender.com.
